Regulation of GLI1 the isoforms by the canonical and noncanonical pathways
Identification, Functional Characterization, and Pathobiological Significance of GLI1 Isoforms in Human Cancers. Richard L. Carpenter, et al. Vitam Horm. ;88:115-140. PMC3632646, F2

Regulation of GLI1 the isoforms by the canonical and noncanonical pathways. (A) Canonical activation of GLI1 is initiated by Shh, which binds and inhibits PTCH1 relieving PTCH1-mediated suppression of SMO. Derepressed SMO releases GLI1 from SUFU-mediated cytoplasmic sequestration. In turn, GLI1 translocalizes to the nucleus to induce transcription of target genes. Dyrk1 enhances GLI1 activity. Both GLI1ΔN and tGLI1 respond to Shh; however, it is unknown whether they are subjected to the regulation by other components of the Hedgehog pathway. (B) GLI1 can be affected by several noncanonical pathways. Activators of GLI1 include TGF-β, K-Ras, PKC-α, PDGF-A, PI3K-AKT, and estradiol. PKC-δ, PKA, and p53 suppress GLI1. The response of tGLI1 or GLI1ΔN to noncanonical pathway activation is currently unknown.

Text mining of the figure suggests these Homo sapiens genes: SHH, GLI1, SMO, SMAD4, SMAD3, SUFU, GSK3B, PDGFRA, MDM2, SAP18
